Reaction: S-adenosyl-L-methionine:6-methylsalicylyl-CoA 3-C-methyltransferase
KEGG reaction R11371

Equation:
S-Adenosyl-L-methionine + 6-Methylsalicylyl-CoA <=> S-Adenosyl-L-homocysteine + 3,6-Dimethylsalicylyl-CoA

Compounds:
  S-Adenosyl-L-methionine (C00019, C15H22N6O5S)
  S-Adenosyl-L-homocysteine (C00021, C14H20N6O5S)
  6-Methylsalicylyl-CoA (C21312, C29H42N7O18P3S)
  3,6-Dimethylsalicylyl-CoA (C21313, C30H44N7O18P3S)

Substrate-product pairs:
  S-Adenosyl-L-methionine / S-Adenosyl-L-homocysteine (RC00003)
  6-Methylsalicylyl-CoA / 3,6-Dimethylsalicylyl-CoA (RC00332)

Pathways:
  Biosynthesis of enediyne antibiotics (map01059)
  Metabolic pathways (map01100)
  Biosynthesis of secondary metabolites (map01110)

Modules:
  3,6-Dimethylsalicylyl-CoA biosynthesis, malonyl-CoA => 6-methylsalicylate => 3,6-dimethylsalicylyl-CoA (M00829)

Enzymes:
  (EC 2.1.1.-)

Orthologs:
  methyltransferase (mdpB1, K21192)
